Regulon: ChiR regulon
Species: Thermotoga petrophila RKU-1
Database: RegPrecise 3
Biological process: Chitobiose utilization
Effector: Chitobiose
Regulator family: ROK
Regulator locus tag: Tpet_0120
Regulog: ChiR - Thermotogales
Regulator type: Transcription factor
Regulation mode: repressor
Size: 7 genes in 1 operons
Method: comparative genomics reconstruction; positions are relative to the first gene's start codon

Regulated operons:
Operon chiR-cbsA-chiE-chiF-chiG-nagB-nagA
  Site: AAGTTGTTTGCAGCATGCAACTA at -43 (score 7)
  chiR (Tpet_0120): Regulator of chitobiose utilization ChiR, ROK family
  cbsA (Tpet_0119): Beta-hexosaminidase (EC 3.2.1.52)
  chiE (Tpet_0118): Predicted chitobiose ABC transport system, sugar-binding protein
  chiF (Tpet_0117): Predicted chitobiose ABC transport system, permease protein 1
  chiG (Tpet_0116): Predicted chitobiose ABC transport system, permease protein 2
  nagB (Tpet_0115): Glucosamine-6-phosphate deaminase [isomerizing], alternative (EC 3.5.99.6)
  nagA (Tpet_0114): N-acetylglucosamine-6-phosphate deacetylase (EC 3.5.1.25)
